Carnitine metabolism in Pseudomonas sp

Class: Amine and polyamine metabolism

Member: L-carnitine dehydrogenase, gene Xt-cdh, UniProt D7URM0, EC 1.1.1.108
  carnitine + NAD(+) => 3-dehydrocarnitine + NADH + H(+) [RHEA:19265] PMID:20530902
  Regulation: The enzyme activity is strongly inhibited by Ag(+), Ni(+), Hg(+), and p-chloromercuribenzoate, and partially inhibited by Li(+), Ca(2+), Mn(2+), Co(2+), Cu(2+), and Zn(2+).
  Location: Cytoplasm
  Function: Catalyzes the NAD(+)-dependent oxidation of L-carnitine to 3-dehydrocarnitine (PubMed:20530902, Ref.2). Is specific for L-carnitine and NAD(+) as substrates since D-carnitine, other carnitine analogs such as choline and betaine, and NADP(+) are not substrates (Ref.2). Despite a high similarity to 3-hydroxyacyl-CoA dehydrogenases, cannot dehydrogenate 3-hydroxybutylate and 3-hydroxybutyl-CoA (PubMed:20530902). Is probably involved in a L-carnitine degradation pathway that allows Pseudomonas sp. strain NBRC 13558 to grow on L-carnitine as the sole source of carbon and nitrogen (Probable).
  Evidence for the pathway: curator inference
